Silencing of a root-expressed type III polyketide synthase reduces tropane and pyrrolidine alkaloid levels
Tropinone synthesis via an atypical polyketide synthase and P450-mediated cyclization. Matthew A. Bedewitz, et al. Nat Commun. 2018;9:5281. PMC6290073, F1

Silencing of a root-expressed type III polyketide synthase reduces tropane and pyrrolidine alkaloid levels. a The tropane and pyrrolidine alkaloid biosynthetic pathway in the Solanaceae starting from putrescine (1). Experimentally validated enzymes are shown in blue, AbPYKS is noted in red, and unknown reactions are noted with question marks. Enzyme abbreviations are as follows: PMT; putrescine methyltransferase, MPO; methylputrescine oxidase, TRI; tropinone reductase I, TRII; tropinone reductase II; CYP80F1; littorine mutase, H6H; hyoscyamine-6-hydroxylase. b Abundance of tropane and pyrrolidine alkaloids together with selected precursors in TRV2 empty vector control lines (cyan bars) and TRV2:ab1322 (AbPYKS) VIGS lines (green bars). Data are presented as the mean n = 24 biological replicates for TRV2 empty vector control lines and n = 23 for TRV2:ab1322 (AbPYKS) VIGS lines. Asterisks denote significant differences (***p < 0.001) as determined by Student’s t test. This experiment was replicated twice. For each box plot, the lower and upper bounds of the box indicate the first and third quartiles, the line indicates the median value, and the whiskers extend to the minimum and maximum data points. Source Data are provided as a Source Data file
